Drug: Niraparib and abiraterone
KEGG drug D12653
Also called: Akeega (TN)

[Properties]
Component: (Niraparib | Niraparib tosilate hydrate), Abiraterone acetate

[Efficacy]
Antineoplastic

[Classification]
Anatomical Therapeutic Chemical (ATC) classification > L ANTINEOPLASTIC AND IMMUNOMODULATING AGENTS > L01 ANTINEOPLASTIC AGENTS > L01X OTHER ANTINEOPLASTIC AGENTS > L01XK Poly (ADP-ribose) polymerase (PARP) inhibitors > L01XK52 Niraparib and abiraterone
USP drug classification > Antineoplastics > Antineoplastics, Other > Antineoplastics, Miscellaneous > Niraparib/ Abiraterone Acetate
New drug approvals in Europe [br08329.html] > European public assessment reports (EPAR) authorised medicine

[Comment]
Treatment of Prostate cancer (BRCA 1/2 mutated)
ATC code: L01XK52
Product: D12653<US>

[Cross-references]
PubChem: 497621066
